Diflucortolone valerate (JP19)
KEGG drug D01764
Also called: Afusona (TN)

[Properties]
  Formula: C27H36F2O5
  Exact mass: 478.2531
  Mol weight: 478.57

[Efficacy]
  Anti-inflammatory, Glucocorticoid receptor agonist

[Targets]
  NR3C1 (GR)

[Pathways of the targets]
  Neuroactive ligand-receptor interaction (hsa04080)

[Class]
  Anti-inflammatory
  DG01955  Corticosteroid
  DG02068  Glucocorticoid
  Dermatological agent
  DG03243  Atopic dermatitis agent

[Classification]
  Anatomical Therapeutic Chemical (ATC) classification > D DERMATOLOGICALS > D07 CORTICOSTEROIDS, DERMATOLOGICAL PREPARATIONS > D07A CORTICOSTEROIDS, PLAIN > D07AC Corticosteroids, potent (group III) > D07AC06 Diflucortolone
  Anatomical Therapeutic Chemical (ATC) classification > D DERMATOLOGICALS > D07 CORTICOSTEROIDS, DERMATOLOGICAL PREPARATIONS > D07X CORTICOSTEROIDS, OTHER COMBINATIONS > D07XC Corticosteroids, potent, other combinations > D07XC04 Diflucortolone
  Therapeutic category of drugs in Japan > 2  Agents affecting individual organs > 26  Epidermides > 264  Analgesics, anti-itchings, astringents, anti-inflammatory agents > 2646  Adrenocorticotropic hormones
  Drug groups > Anti-inflammatory > DG01955  Corticosteroid > DG02068  Glucocorticoid > DG00417  Diflucortolone
  Drug groups > Dermatological agent > DG03243  Atopic dermatitis agent
  Target-based classification of drugs > Nuclear receptors > Estrogen like receptors > 3-Ketosteroid receptor > NR3C1 (GR)
  Drugs listed in the Japanese Pharmacopoeia > Chemicals
  Topical steroids potency [br08317.html] > Classification in Japan

[Comment]
  Therapeutic category: 2646
  ATC code: D07AC06 D07XC04
  Chemical structure group: DG00417
  Product (DG00417): D01764<JP>
  Product (mixture): D04692<JP>

[Cross-references]
  CAS: 59198-70-8
  PubChem: 7848827
  ChEBI: 31484
  LigandBox: D01764
  J-GLOBAL: J12.073A
